MAP2K7 (mitogen-activated protein kinase kinase 7)
Homo sapiens, PhosphoSitePlus regulatory sites

Protein type: EC 2.7.12.2; KINASE; Kinase, protein; Protein kinase, STE; Protein kinase, dual-specificity (non-receptor)
UniProt: O14733

Modified sites with a known effect (3):
- K18 sumoylation: SRLEAKLkQENREAR | function: molecular association, regulation; phosphorylation | protein binding: JNK1 (disrupted) | note: inhibits phosphorylation | PMID 29352108
- S271 phosphorylation: ISGRLVDsKAKTRSA | domain Pkinase | function: enzymatic activity, induced | process: transcription, altered | PMID 9312068
- T275 phosphorylation: LVDSKAKtRSAGCAA | domain Pkinase | function: enzymatic activity, induced | process: transcription, altered | PMID 9312068
